pepstatin
Mus musculus, Comparative Toxicogenomics Database, MeSH C031375

Interactions in context:
- [aloxistatin co-treated with pepstatin] inhibits the reaction [Biological Factors deficiency results in increased degradation of MAP1LC3B protein modified form] (PMID 27635674)
- [aloxistatin co-treated with pepstatin] inhibits the reaction [Biological Factors deficiency results in increased lipidation of MAP1LC3B protein] (PMID 27635674)
- [aloxistatin co-treated with pepstatin] inhibits the reaction [Dronabinol results in increased degradation of MAP1LC3B protein modified form] (PMID 27635674)
- [aloxistatin co-treated with pepstatin] inhibits the reaction [Dronabinol results in increased lipidation of MAP1LC3B protein] (PMID 27635674)
- [aloxistatin co-treated with pepstatin] results in increased expression of MAP1LC3B protein (PMID 26483381)
- [aloxistatin co-treated with pepstatin] results in increased expression of SQSTM1 protein (PMID 26483381, 32773031)
- [Dronabinol co-treated with aloxistatin co-treated with pepstatin] results in increased expression of SQSTM1 protein (PMID 32773031)
- [HU 211 co-treated with aloxistatin co-treated with pepstatin] results in increased expression of SQSTM1 protein (PMID 32773031)

Effects on cell and tissue processes:
- [E 64 co-treated with pepstatin] inhibits the reaction [Chloroquine results in decreased cellular metabolic process], in Skin, Cell Line, Tumor (PMID 31310755)
- [Cysteine Proteinase Inhibitors co-treated with pepstatin] results in decreased lysosomal protein catabolic process, in Embryo, Mammalian, Fibroblasts, Cells, Cultured (PMID 27667695)
- [[Cysteine Proteinase Inhibitors co-treated with pepstatin] results in decreased lysosomal protein catabolic process] promotes the reaction [methylmercuric chloride results in increased positive regulation of autophagosome assembly], in Embryo, Mammalian, Fibroblasts, Cells, Cultured (PMID 27667695)
- [aloxistatin co-treated with pepstatin] results in increased negative regulation of lysosomal protein catabolic process, in Embryo, Mammalian, Fibroblasts, Lysosomes (PMID 26483381)
- [aloxistatin co-treated with pepstatin] inhibits the reaction [Biological Factors deficiency results in increased positive regulation of autophagy], in Embryo, Mammalian, Fibroblasts, Cell Line, Transformed (PMID 27635674)
- [aloxistatin co-treated with pepstatin] inhibits the reaction [Dronabinol results in increased positive regulation of autophagy], in Embryo, Mammalian, Fibroblasts, Cell Line, Transformed (PMID 27635674)
